# mlrA regulon

Organism: Escherichia coli K-12 MG1655
Source: CoryneRegNet 7

Activated targets (10):
Operon starting at b3186
  - rplU (b3186), 50S ribosomal subunit protein L21: site CAACTTGTACGGTAACGTTTATCTGTGCCATTTT, experimental (RegulonDB)
  - yhbE (b3184), putative transporter YhbE: experimental (RegulonDB)
  - rpmA (b3185), 50S ribosomal subunit protein L27: experimental (RegulonDB)
  - obgE (b3183), GTPase ObgE: experimental (RegulonDB)
- cadC (b4133), DNA-binding transcriptional activator CadC: site AAAAATGTTCAGAAAATAATCCATGGAAAATTGT, experimental (RegulonDB)
Operon starting at b1040
  - csgG (b1037), curli secretion channel: experimental (RegulonDB)
  - csgF (b1038), curli assembly component CsgF: experimental (RegulonDB)
  - csgE (b1039), curli assembly component CsgE: experimental (RegulonDB)
  - csgD (b1040), DNA-binding transcriptional dual regulator CsgD: site AAAGTTGTACATTTGGTTTTTATTGCACAATTTT, experimental (RegulonDB)
Operon starting at b3190
  - ibaG (b3190), acid stress protein IbaG: site CAAATTATACAATTTCGCCAGGGTATACACTTTG, experimental (RegulonDB)

Regulator gene: b2127, DNA-binding transcriptional activator MlrA
